Type: peptide

Targets:
1. ACKR4 [ACKR4] (agonist; pEC50 7.9-8.3; human; PMID 23341447)
2. ACKR4 [ACKR4] (agonist; pKi 7.6; human; PMID 23341447)
3. CCR9 [CCR9] (agonist, full agonist, selective; human)

Ligand: CCL25